Pathway: pentose phosphate pathway
Organism: Mycobacterium marinum (strain ATCC BAA-535 / M)

Class: Carbohydrate degradation

Sub-pathway: D-glyceraldehyde 3-phosphate and beta-D-fructose 6-phosphate from D-ribose 5-phosphate and D-xylulose 5-phosphate (non-oxidative stage)
Step 2 of 3: Transaldolase, gene tal (MMAR_2253), UniProt B2HP98, EC 2.2.1.2
  D-sedoheptulose 7-phosphate + D-glyceraldehyde 3-phosphate = D-erythrose 4-phosphate + beta-D-fructose 6-phosphate [RHEA:17053]
  Location: Cytoplasm
  Function: Transaldolase involved in the non-oxidative phase in the pentose phosphate pathway. Catalyzes the reversible conversion of sedoheptulose-7-phosphate and D-glyceraldehyde 3-phosphate into erythrose-4-phosphate and beta-D-fructose 6-phosphate. Transaldolase is important for the balance of metabolites in the pentose-phosphate pathway.
  Evidence for the pathway: by sequence model
